Dyrk3 (dual-specificity tyrosine phosphorylation regulated kinase 3)
Mus musculus, PhosphoSitePlus kinase-substrate dataset

Notation: residue and position, then seven residues on each side, with modifiable residues in lower case

Substrates (2):
- Sirt1 (sirtuin 1): T522 HLSELPPtPLHIsED (in vivo and in vitro, human kinase)
- Dyrk3 (dual-specificity tyrosine phosphorylation regulated kinase 3): Y368 EYQKLYtyIQSRFYR in Pkinase (in vitro)
